Lysine biosynthesis
Source: KEGG, through Pathway Commons. Organism: Homo sapiens.
Linked maps: Alanine, aspartate and glutamate metabolism; Aminoacyl-tRNA biosynthesis; Lysine degradation; Tropane, piperidine and pyridine alkaloid biosynthesis
Genes (1): ALDH7A1
Small molecules (6): Holo-Lys2; L-2-Aminoadipate; L-2-Aminoadipate adenylate; L-allysine; adenosine 5'-monophosphate; alpha-Aminoadipoyl-S-acyl enzyme
These relations were computed from reaction records, so a cited paper may support only one of the underlying steps.

Relations between its molecules:
Each of L-2-Aminoadipate, alpha-Aminoadipoyl-S-acyl enzyme, Holo-Lys2, L-2-Aminoadipate adenylate is consumed under control of ALDH7A1.
L-2-Aminoadipate is used to produce L-2-Aminoadipate adenylate.
alpha-Aminoadipoyl-S-acyl enzyme is used to produce Holo-Lys2, L-allysine.
Each of Holo-Lys2, L-2-Aminoadipate adenylate is used to produce adenosine 5'-monophosphate, alpha-Aminoadipoyl-S-acyl enzyme.
ALDH7A1 controls production of Holo-Lys2, L-2-Aminoadipate adenylate, adenosine 5'-monophosphate, alpha-Aminoadipoyl-S-acyl enzyme; L-allysine [PMID 2160277].
Holo-Lys2 reacts with L-2-Aminoadipate adenylate.